MNXR155337: Core4 (Mucin O-Glycan) Export

Reaction: Core4 [side 1] = Core4 [side 2]
Mass and charge balanced. Transport between compartments.

The same reaction in each source database:
- BiGG CORE4t (Core4 (Mucin O-Glycan) Export): Core4 g [extracellular] = Core4 g [Golgi]
- BiGG EX_core4_e (Exchange of Core 4 (Mucin O-Glycan)): Core4 g [model boundary] = Core4 g [extracellular]
